Curated model of A. baumannii AB0057 (BioModels MODEL2406250011): Propanoate metabolism
Organism: Acinetobacter baumannii AB0057
13 reactions and 19 genes.

1. 2 HydroxybutyrateNAD oxidoreductase, EC 1.1.1.27
   2-Hydroxybutyrate + NAD+ ⇌ 2-Oxobutanoate + H+ + NADH  (cytoplasm)
   Genes: g.1744.peg.260

2. Acetoacetyl-CoA:acetate CoA-transferase, EC 6.2.1.16
   acetoacetate + ATP + CoA → Acetoacetyl-CoA + AMP + Diphosphate  (cytoplasm)
   Genes: g.1744.peg.3186 or g.1744.peg.897 or ((g.1744.peg.293 or g.1744.peg.3757 or g.1744.peg.897 or g.1744.peg.3186 or g.1744.peg.760 or g.1744.peg.1227) and unknown gene)

3. 2-Hydroxybutane-1,2,4-tricarboxylate hydro-lyase
   Homocitrate ⇌ H2O + cis-Homoaconitate (iAF692)  (cytoplasm)
   Genes: g.1744.peg.724 or g.1744.peg.1780

4. 3-Oxopropanoate:NADP+ oxidoreductase (decarboxylating, CoA-acetylating)
   CoA + 3-oxopropanoate + NADP+ ⇌ H+ + Malonyl-CoA + NADPH  (cytoplasm)
   Genes: g.1744.peg.3065

5. Malonyl CoA pyruvate carboxytransferase
   Malonyl-CoA + pyruvate ⇌ Acetyl-CoA + Oxaloacetate  (cytoplasm)
   Genes: g.1744.peg.812

6. 2-methylcitrate synthase, EC 2.3.3.5
   H2O + Oxaloacetate + Propanoyl-CoA → 2-methylcitrate(3-) + CoA + H+  (cytoplasm)
   Genes: g.1744.peg.212

7. 2-methylcitrate dehydratase, EC 4.2.1.79
   2-methylcitrate(3-) → (Z)-but-2-ene-1,2,3-tricarboxylate + H2O  (cytoplasm)
   Genes: g.1744.peg.179 or g.1744.peg.1309

8. 2-methylisocitrate dehydratase, EC 4.2.1.99
   (Z)-but-2-ene-1,2,3-tricarboxylate + H2O ⇌ (2S,3R)-3-hydroxybutane-1,2,3-tricarboxylate  (cytoplasm)
   Genes: g.1744.peg.1139

9. Methylisocitrate lyase, EC 4.1.3.30
   (2S,3R)-3-hydroxybutane-1,2,3-tricarboxylate ⇌ pyruvate + Succinate  (cytoplasm)
   Genes: g.1744.peg.715

10. S 2 Methyl 3 oxopropanoyl CoA pyruvate carboxyltransferase
   (S)-methylmalonyl-CoA(5-) + pyruvate ⇌ Oxaloacetate + Propanoyl-CoA  (cytoplasm)
   Genes: g.1744.peg.812

11. Phosphate acetyltransferase, EC 2.3.1.8, 2.3.1.222
   phosphate + Propanoyl-CoA → CoA + Propanoyl phosphate  (cytoplasm)
   Genes: g.1744.peg.3430

12. Propionate kinase, EC 2.7.2.1, 2.7.2.15
   ADP + Propanoyl phosphate ⇌ ATP + propionate  (cytoplasm)
   Genes: g.1744.peg.3669

13. Acetate-CoA ligase (ADP-forming), EC 6.2.1.13
   ATP + CoA + propionate → ADP + phosphate + Propanoyl-CoA  (cytoplasm)
   Genes: unknown gene and g.1744.peg.2738

Genes: g.1744.peg.260, g.1744.peg.3186, g.1744.peg.897, g.1744.peg.293, g.1744.peg.3757, g.1744.peg.760, g.1744.peg.1227, g.1744.peg.2738, g.1744.peg.812, g.1744.peg.179, g.1744.peg.1309, g.1744.peg.724, g.1744.peg.1780, g.1744.peg.715, g.1744.peg.212, g.1744.peg.1139, g.1744.peg.3065, g.1744.peg.3669, g.1744.peg.3430